Pathway: chlorophyll biosynthesis (light-independent)
Organism: Prochlorococcus marinus (strain NATL1A)

Class: Porphyrin-containing compound metabolism

Member: Light-independent protochlorophyllide reductase subunit B, gene chlB (NATL1_05991), UniProt A2C101, EC 1.3.7.7
  chlorophyllide a + oxidized 2[4Fe-4S]-[ferredoxin] + 2 ADP + 2 phosphate = protochlorophyllide a + reduced 2[4Fe-4S]-[ferredoxin] + 2 ATP + 2 H2O [RHEA:28202]
  Cofactors: [4Fe-4S] cluster
  Function: Component of the dark-operative protochlorophyllide reductase (DPOR) that uses Mg-ATP and reduced ferredoxin to reduce ring D of protochlorophyllide (Pchlide) to form chlorophyllide a (Chlide). This reaction is light-independent. The NB-protein (ChlN-ChlB) is the catalytic component of the complex.
  Evidence for the pathway: by sequence model
Member: Light-independent protochlorophyllide reductase iron-sulfur ATP-binding protein, gene chlL (NATL1_05971), UniProt A2C0Z9, EC 1.3.7.7
  chlorophyllide a + oxidized 2[4Fe-4S]-[ferredoxin] + 2 ADP + 2 phosphate = protochlorophyllide a + reduced 2[4Fe-4S]-[ferredoxin] + 2 ATP + 2 H2O [RHEA:28202]
  Cofactors: [4Fe-4S] cluster
  Function: Component of the dark-operative protochlorophyllide reductase (DPOR) that uses Mg-ATP and reduced ferredoxin to reduce ring D of protochlorophyllide (Pchlide) to form chlorophyllide a (Chlide). This reaction is light-independent. The L component serves as a unique electron donor to the NB-component of the complex, and binds Mg-ATP.
  Evidence for the pathway: by sequence model
Member: Light-independent protochlorophyllide reductase subunit N, gene chlN (NATL1_05981), UniProt A2C100, EC 1.3.7.7
  chlorophyllide a + oxidized 2[4Fe-4S]-[ferredoxin] + 2 ADP + 2 phosphate = protochlorophyllide a + reduced 2[4Fe-4S]-[ferredoxin] + 2 ATP + 2 H2O [RHEA:28202]
  Cofactors: [4Fe-4S] cluster
  Evidence for the pathway: by sequence model
